# ethanol:NADP+ oxidoreductase
KEGG reaction R00746

[Equation]
Ethanol + NADP+ <=> Acetaldehyde + NADPH + H+

[Compounds]
* NADPH (C00005, C21H30N7O17P3)
* NADP+ (C00006, C21H29N7O17P3)
* H+ (C00080, H)
* Acetaldehyde (C00084, C2H4O)
* Ethanol (C00469, C2H6O)

[Substrate-product pairs]
* NADPH / NADP+ (RC00001)
* Acetaldehyde / Ethanol (RC00088)

[Pathways]
* Glycolysis / Gluconeogenesis (map00010)
* Pyruvate metabolism (map00620)
* Metabolic pathways (map01100)
* Biosynthesis of secondary metabolites (map01110)
* Microbial metabolism in diverse environments (map01120)

[Enzymes]
* alcohol dehydrogenase (NADP+) (EC 1.1.1.2)
* alcohol dehydrogenase [NAD(P)+] (EC 1.1.1.71)

[Orthologs]
* alcohol dehydrogenase (NADP+) (AKR1A1, adh, K00002): human AKR1A1; budding yeast ADH7, ADH6; Arabidopsis AKR4C10, AT5G01670
* alcohol/geraniol dehydrogenase (NADP+) (ahr, K12957): E. coli ahr
* alcohol dehydrogenase (NADP+) (yahK, K13979): E. coli yahK

[Comment]
* NAD+ (ec 1.1.1.71, see R00754)
